Organism: Maricaulis maris (strain MCS10) (Caulobacter maris)

Sub-pathway: heme O from protoheme
Step 1 of 1: Protoheme IX farnesyltransferase, gene ctaB (Mmar10_2232), UniProt Q0AMG9, EC 2.5.1.141
  heme b + (2E,6E)-farnesyl diphosphate + H2O = Fe(II)-heme o + diphosphate [RHEA:28070]
  Location: Cell inner membrane; Multi-pass membrane protein
  Evidence for the pathway: by sequence model

Pathway: heme O biosynthesis (porphyrin-containing compound metabolism) in Maricaulis maris (strain MCS10) (Caulobacter maris).
